Triprolidine H1 Antihistamine Smooth Muscle Relaxation Action Pathway (SMP0174890, PW176576)

Organism: Homo sapiens
Category: Metabolite Pathway / Drug Action

Proteins
Protein kinase C alpha type (PRKCA, P17252); Myosin light chain kinase, smooth muscle (MYLK, Q15746); Histamine H1 receptor (HRH1, P35367); Voltage-dependent P/Q-type calcium channel subunit alpha-1A (CACNA1A, O00555); Voltage-dependent L-type calcium channel subunit beta-1 (CACNB1, Q02641); Voltage-dependent calcium channel subunit alpha-2/delta-2 (CACNA2D2, Q9NY47); Inositol 1,4,5-trisphosphate receptor type 1 (ITPR1, Q14643); Myosin light chain 3 (MYL3, P08590); Calmodulin-1 (CALM1, P0DP23); Phospholipase; Calmodulin; Kinase

Genes in the diagram
GNAQ, PLCB1, PPP1CB

Compounds and other labels in the diagram
Calcium; diacylglycerol; Histamine; Inhibition; Inositol 1,4,5-trisphosphate; Magnesium; Manganese; Phosphatidylinositol 4,5-bisphosphate; Protein; Triprolidine

Description
Triprolidine is an ethanolamine class H1 antihistamine used to treat insomnia and allergy symptoms such as hay fever and hives. It is also used with pyridoxine in the treatment of nausea and vomiting in pregnancy. H1-antihistamines interfere with the agonist action of histamine at the H1 receptor and are administered to attenuate inflammatory process in order to treat conditions such as allergic rhinitis, allergic conjunctivitis, and urticaria. H1-antihistamines act on H1 receptors in T-cells to inhibit the immune response, in blood vessels to constrict dilated blood vessels, and in smooth muscles of lungs and intestines to relax those muscles. Allergies causes blood vessel dilation which causes swelling (edema) and fluid leakage. Triprolidine also inhibits the H1 histamine receptor on bronchiole smooth muscle myocytes. This normally activates the Gq signalling cascade which activates phospholipase C which catalyzes the production of Inositol 1,4,5-trisphosphate (IP3) and Diacylglycerol (DAG). Because of the inhibition, IP3 doesn't activate the release of calcium from the sarcoplasmic reticulum, and DAG doesn't activate the release of calcium into the cytosol of the endothelial cell. This causes a low concentration of calcium in the cytosol, and it, therefore, cannot bind to calmodulin.Calcium bound calmodulin is required for the activation of myosin light chain kinase. This prevents the phosphorylation of myosin light chain 3, causing an accumulation of myosin light chain 3. This causes muscle relaxation, opening up the bronchioles in the lungs, making breathing easier.

References
PMID 29126136, PMID 17139284, PMID 17016423, PMID 26499181, PMID 6385987, PMID 7925473, PMID 12508121, PMID 3417683, PMID 3357795, PMID 2789520, PMID 11118617, PMID 10760467, PMID 9628581, PMID 10198165, PMID 8575746, PMID 9160829